Curated chemical-gene interactions, Comparative Toxicogenomics Database
Organism: Sus scrofa

The compound results in decreased expression of mRNA:
- NOS3 (PMID 10644584)

Interactions in context:
- the compound inhibits the reaction [Prostaglandin D2 results in increased expression of NOS3 mRNA] (PMID 10644584)
- Prostaglandin D2 inhibits the reaction [the compound results in decreased expression of NOS3 mRNA] (PMID 10644584)

Compound: BW A868C (MeSH C058848)
